si:ch211-71m22.1 (ZFIN:ZDB-GENE-070705-193)
GO-CAM causal activity model. Organism: Danio rerio.

Annotated activities:
- si:ch211-71m22.1 acts causally upstream of or within cilium assembly [PMID 25139857]
- si:ch211-71m22.1 acts causally upstream of or within cilium organization [PMID 25139857]
Other statements:
- si:ch211-71m22.1 (located in cytoplasm) [PMID 25139857]